Organism: Thermotoga neapolitana (strain ATCC 49049 / DSM 4359 / NBRC 107923 / NS-E)

Sub-pathway: S-adenosyl-L-methionine from L-methionine
Step 1 of 1: S-adenosylmethionine synthase, gene metK (CTN_0729), UniProt B9K7H2, EC 2.5.1.6
  L-methionine + ATP + H2O = S-adenosyl-L-methionine + phosphate + diphosphate [RHEA:21080]
  Cofactors: Mg(2+), K(+)
  Location: Cytoplasm
  Function: Catalyzes the formation of S-adenosylmethionine (AdoMet) from methionine and ATP. The overall synthetic reaction is composed of two sequential steps, AdoMet formation and the subsequent tripolyphosphate hydrolysis which occurs prior to release of AdoMet from the enzyme.
  Evidence for the pathway: by sequence model

Pathway: S-adenosyl-L-methionine biosynthesis (amino-acid biosynthesis) in Thermotoga neapolitana (strain ATCC 49049 / DSM 4359 / NBRC 107923 / NS-E).
